TRNA modification in Shigella dysenteriae serotype 1 (strain Sd197)

Class: tRNA modification

Member: tRNA-cytidine(32) 2-sulfurtransferase, gene ttcA (SDY_1426), UniProt Q32GI6, EC 2.8.1.-
  cytidine(32) in tRNA + S-sulfanyl-L-cysteinyl-[cysteine desulfurase] + AH2 + ATP => 2-thiocytidine(32) in tRNA + L-cysteinyl-[cysteine desulfurase] + A + AMP + diphosphate + H(+) [RHEA:57048]
  Cofactors: Mg(2+), [4Fe-4S] cluster
  Location: Cytoplasm
  Function: Catalyzes the ATP-dependent 2-thiolation of cytidine in position 32 of tRNA, to form 2-thiocytidine (s(2)C32). The sulfur atoms are provided by the cysteine/cysteine desulfurase (IscS) system.
  Evidence for the pathway: by sequence model
Member: Sulfur carrier protein TusA, gene tusA (SDY_3621), UniProt Q32AR4
  Location: Cytoplasm
  Function: Sulfur carrier protein involved in sulfur trafficking in the cell. Part of a sulfur-relay system required for 2-thiolation during synthesis of 2-thiouridine of the modified wobble base 5-methylaminomethyl-2-thiouridine (mnm(5)s(2)U) in tRNA. Interacts with IscS and stimulates its cysteine desulfurase activity. Accepts an activated sulfur from IscS, which is then transferred to TusD, and thus determines the direction of sulfur flow from IscS to 2-thiouridine formation. Also appears to be involved in sulfur transfer for the biosynthesis of molybdopterin.
  Evidence for the pathway: by sequence model
